# Garomefrine hydrochloride (JAN)
KEGG drug D09784
Also called: Garomefrin hydrochloride; NS 49

Properties
- Formula: C9H13FN2O3S. HCl
- Exact mass: 284.0398
- Mol weight: 284.74

Efficacy
- Antipollakisuria, alpha1A-Adrenergic receptor agonist

Targets
- ADRA1A

Pathways of the targets
- Calcium signaling pathway (hsa04020)
- Neuroactive ligand-receptor interaction (hsa04080)

Interactions
- Drug interaction

Class
- Cardiovascular agent
- DG01456  Adrenergic receptor agonist
- DG01450  alpha-Adrenergic receptor agonist
- DG01448  alpha1-Adrenergic receptor agonist

Classification
- Drug groups > Cardiovascular agent > DG01456  Adrenergic receptor agonist > DG01450  alpha-Adrenergic receptor agonist > DG01448  alpha1-Adrenergic receptor agonist
- Target-based classification of drugs > G Protein-coupled receptors > Rhodopsin family > Adrenaline > ADRA1A

Cross-references
- PubChem: 124490524
- ChEBI: 167680
- LigandBox: D09784
